Aldose Reductase Inhibition Enhances TRAIL-Induced Human Colon Cancer Cell Apoptosis through AKT/FOXO3a-dependent upregulation of Death Receptors
Aldose Reductase Inhibition Enhances TRAIL-Induced Human Colon Cancer Cell Apoptosis through AKT/FOXO3a-dependent upregulation of Death Receptors. Mohammad Shoeb, et al. Free Radic Biol Med. ;63:280-290. PMC3729926, F6

. Schematic diagram showing AR inhibition sensitizes human colon cancer cells to TRAIL-induced apoptosis through both, extrinsic and intrinsic pathway.

Automatic matches of the figure's words to Homo sapiens gene names (unchecked): FADD, BID, BCL2, BAX, XIAP
Automatic matches of the figure's words to Mus musculus gene names (unchecked): Fadd, Bid, Bcl2, Bax, Xiap
